# mmu-miR-465a-5p

Organism: Homo sapiens
Source: miRTarBase
Content: experimentally tested microRNA to target interactions; genes are those of the organism named

Repressed targets with strong evidence (1):
- PAK1 (p21 (RAC1) activated kinase 1): Luciferase reporter assay, Western blot, Other (site CUAAUCAGAUGAUGGCCAUUUCUAAAUA); PMID 18922890
